Relations of Homo sapiens TNIP1 in Comparative Toxicogenomics Database, through Pathway Commons
This database curates links between chemicals and genes. Its gene-to-gene pairs are inferred by rule, often only because both genes are linked to the same chemical, so the cited papers may not show a direct effect.

TNIP1 is affected by 17beta-estradiol [PMID 14699072]; Arsenic [PMID 27838757]; CGP 52608 [PMID 28238834]; CH-223191 [PMID 28655636]; Copper [PMID 24690739]; N(alpha)-methyl-L-tryptophan [PMID 31054353]; Resveratrol [PMID 17257620]; S-(1,2-dichlorovinyl)-L-cysteine [PMID 35811015]; acrolein [PMID 32699268, 32845096]; acrylamide [PMID 32763439]; all-trans-retinoic acid [PMID 33167477]; alpha-pinene [PMID 32699268]; antimycin A [PMID 33512557]; azoxystrobin [PMID 33512557]; benzo[a]pyrene [PMID 27901495, 30157460]; benzo[a]pyrene diol epoxide I [PMID 19150397]; caffeine [PMID 35688186]; cobalt dichloride [PMID 19320972, 19376846]; crocidolite asbestos [PMID 24160326]; cyclosporin A [PMID 20106945]; dioxygen [PMID 26516004]; disodium selenite [PMID 18175754]; disulfiram [PMID 24690739]; doxorubicin [PMID 29803840]; hydrogen peroxide [PMID 20044591].
TNIP1 is affected by lipopolysaccharide [PMID 25613284, 25890327, 35811015]; methylarsonous acid [PMID 24625837]; mithramycin [PMID 23464785]; nickel atom [PMID 25583101]; nickel dichloride [PMID 17312168]; ozone [PMID 32699268, 32845096]; picoxystrobin [PMID 33512557]; rotenone [PMID 33512557]; silicon dioxide [PMID 23806026, 25895662]; sunitinib [PMID 31533062]; thimerosal [PMID 27188386]; tunicamycin [PMID 22378314]; valproic acid [PMID 25979313]; volatile organic compound [PMID 32699268]; vorinostat [PMID 27188386]; zoledronic acid [PMID 24714768].
TNIP1 is in a complex with RORA.